ABC transporters (part 1 of 2)

Organism: Bacillus subtilis 168
Source: SubtiWiki functional category

Genes and their functions (part 1 of 2):
- araN (BSU_28750): uptake of α-1,5-arabinooligosaccharides
   product: α-1,5-arabinooligosaccharide ABC transporter (sugar-binding protein)
   localization: cell membrane (via araP-araQ) [PMID 10092453]
- araP (BSU_28740): uptake of -1,5-arabinooligosaccharides
   product: -1,5-arabinooligosaccharide ABC transporter (integral membrane protein)
   localization: cell membrane [PMID 10092453]
- araQ (BSU_28730): uptake of -1,5-arabinooligosaccharides
   product: -1,5-arabinooligosaccharide ABC transporter (integral membrane protein)
   localization: cell membrane [PMID 10092453]
- frlM (BSU_32580): uptake of sugar amines
   product: fructosevaline ABC transporter (permease)
   localization: cell membrane [PMID 10092453]
- frlN (BSU_32590): uptake of sugar amines
   product: fructosevaline ABC transporter (permease)
   localization: cell membrane [PMID 10092453]
- frlO (BSU_32600): uptake of sugar amines
   product: fructosevaline ABC transporter (binding protein)
   reaction: binding of fructosevaline [PMID 41165420]
   localization: membrane associated (via frlM-frlN) [PMID 10092453, 18763711]
- frlP (BSU_32550): uptake of sugar amines
   product: fructosevaline ABC transporter (ATP-binding protein)
   reaction: ATP hydrolysis [PMID 41165420]
   modification: phosphorylated on Ser-3 [PMID 20509597]
   localization: membrane associated (via frlM-frlN) [PMID 10092453, 18763711]
- ganP (BSU_34150): uptake of galactotriose
   product: galactotriose ABC transporter (permease)
   localization: cell membrane [PMID 10092453]
- ganS (BSU_34160): uptake of galactotriose
   product: galactotriose ABC transporter, binding protein
   localization: cell membrane (via ganP-ganQ) [PMID 10092453]
- mdxE (BSU_34610): maltodextrin utilization
   product: maltodextrin ABC transporter, binding protein
   localization: cell membrane (according to UniProt)
- mdxF (BSU_34600): maltodextrin utilization
   product: maltodextrin ABC transporter, permease
   localization: cell membrane (according to UniProt)
- mdxG (BSU_34590): maltodextrin utilization
   product: maltodextrin ABC transporter, permease
   localization: cell membrane (according to UniProt)
- melC (BSU_30290): uptake of melibiose and raffinose
   product: sugar ABC transporter
   localization: cell membrane [PMID 10092453]
- melD (BSU_30280): uptake of melibiose and raffinose
   product: ABC transporter (permease)
   localization: cell membrane [PMID 10092453]
- melE (BSU_30270): uptake of melibiose and raffinose
   product: ABC transporter (binding protein)
   reaction: binding of melibiose and raffinose [PMID 31138628]
   localization: extracellular (signal peptide), associated to the cell membrane (via melC-melD) [PMID 18957862, 10092453]
- msmX (BSU_38810): uptake of maltodextrin, melibiose (probably), and galactooligosaccharides
   product: multiple sugar ABC transporter (ATP-binding protein)
- nupN (BSU_31540): uptake of guanosine
   product: lipoprotein, part of guanosine transporter
   localization: cell membrane (according to UniProt),  membrane associated [PMID 18763711]
- nupO (BSU_31550): uptake of guanosine
   product: ABC transporter for guanosine
   localization: associated to the membrane (via nupP-nupQ) [PMID 10092453]
- nupP (BSU_31560): uptake of guanosine
   product: ABC transporter for guanosine
   localization: cell membrane [PMID 10092453]
- nupQ (BSU_31570): uptake of guanosine
   product: ABC transporter for guanosine
   localization: cell membrane [PMID 10092453]
- rbsA (BSU_35940): ribose uptake
   product: ribose ABC transporter (ATP-binding protein)
   EC: 3.6.3.17
   reaction: ATP + D-ribose + H2O => ADP + D-ribose + H+ + phosphate (according to UniProt)
   localization: attached to the cell membrane (via rbsC-rbsD) [PMID 10092453]
- rbsB (BSU_35960): ribose uptake
   product: ribose ABC transporter (binding protein)
   localization: extracellular (signal peptide), lipid modification as retention signal [PMID 18957862]; attached to the cell membrane (via rbsC-rbsD) [PMID 10092453]
- rbsC (BSU_35950): ribose uptake
   product: ribose ABC transporter (permease)
   localization: cell membrane [PMID 10092453]
- rbsD (BSU_35930): ribose uptake
   product: ribose ABC transporter (membrane protein)
   reaction: β-D-ribopyranose => β-D-ribofuranose (according to UniProt)
   localization: cell membrane [PMID 10092453]
- rhiF (BSU_06980): uptake of rhamnose oligosaccharides
   product: rhamnose oligosaccharide ABC transporter
   localization: cell membrane [PMID 10092453]
- rhiG (BSU_06990): uptake of rhamnose oligosaccharides
   product: rhamnose oligosaccharide ABC transporter
   localization: cell membrane [PMID 10092453]
- rhiL (BSU_06970): uptake of rhamnose oligosaccharides
   product: rhamnose oligosaccharide ABC transporter
   localization: associated to the membrane (via rhiF-rhiG) [PMID 10092453]
- ytcP (BSU_30170): uptake of polygalacturonan and rhamnogalacturonan
   product: polygalacturonan and rhamnogalacturonan ABC transporter (permease)
   localization: cell membrane [PMID 10092453]
- ytcQ (BSU_30160): uptake of polygalacturonan and rhamnogalacturonan
   product: polygalacturonan and rhamnogalacturonan ABC transporter (solute-binding lipoprotein)
   localization: associated to the membrane (via ytcP-yteP) [PMID 10092453]
- yteP (BSU_30135): uptake of polygalacturonan and rhamnogalacturonan
   product: polygalacturonan and rhamnogalacturonan ABC transporter (permease)
   localization: cell membrane [PMID 10092453]
- artP (BSU_23980): arginine uptake
   product: high affinity arginine ABC transporter (binding protein)
   reaction: binding of extracellular arginine
   localization: attached to the membrane via artQ [PMID 10092453]; extracellular (signal peptide) [PMID 18957862], membrane [PMID 18763711]
- artQ (BSU_23970): arginine uptake
   product: high affinity arginine ABC transporter (permease)
   reaction: transport of arginine
   localization: cell membrane [PMID 18763711]
- artR (BSU_23960): arginine uptake
   product: high affinity arginine ABC transporter (ATP-binding protein)
   localization: cell membrane (via artQ)
- glnH (BSU_27440): glutamine uptake
   product: glutamine ABC transporter (binding protein)
   localization: attached to the membrane via glnM-glnP [PMID 10092453]
- glnM (BSU_27450): glutamine uptake
   product: glutamine ABC transporter (membrane protein)
   localization: cell membrane [PMID 10092453]
- glnP (BSU_27460): glutamine uptake
   product: glutamine ABC transporter (membrane protein)
   localization: cell membrane [PMID 10092453]
- glnQ (BSU_27430): glutamine uptake
   product: glutamine ABC transporter (ATP-binding protein)
   localization: attached to the membrane via glnM-glnP [PMID 10092453]
- metN (BSU_32750): methionine uptake
   product: methionine ABC transporter (ATP-binding protein)
   EC: 3.6.3.-
   localization: associated to the cell membrane, via metP [PMID 10092453, 18763711]
- metP (BSU_32740): methionine uptake
   product: methionine ABC transporter, permease
   reaction: uptake of methionine
   localization: cell membrane [PMID 10092453]
- metQ (BSU_32730): methionine uptake
   product: methionine ABC transporter (binding lipoprotein)
   reaction: binding of external methionine
   localization: associated to the cell membrane, via metP [PMID 10092453, 18763711]; extracellular (signal peptide) [PMID 18957862],  lipid modification as retention signal
- tcyA (BSU_03610): cystine uptake
   product: cystine and diaminopimelate ABC transporter (binding protein)
   reaction: uptake of cystine and diaminopimelate [PMID 29995990]
   localization: attached to the membrane via tcyB [PMID 10092453]
- tcyB (BSU_03600): cystine and diaminopimelate uptake
   product: cystine and diaminopimelate ABC transporter (permease), membrane protein
   reaction: uptake of cystine and diaminopimelate [PMID 29995990]
   localization: membrane protein [PMID 10092453, 18763711]
- tcyC (BSU_03590): cystine and diaminopimelate uptake
   product: cystine and diaminopimelate ABC transporter, ATP-binding protein
   reaction: uptake of cystine and diaminopimelate [PMID 29995990]
   localization: attached to the membrane via tcyB [PMID 10092453]
- tcyJ (BSU_29380): cystine and cysteinopantetheine uptake
   product: cystine and cysteinopantetheine ABC transporter (binding protein)
   reaction: binding of cystine and cysteinopantetheine (for transport) [PMID 39194188]
   localization: attached to the membrane via tcyL-tcyM [PMID 10092453]
- tcyK (BSU_29370): cystine and cysteinopantetheine uptake
   product: cystine and cysteinopantetheine ABC transporter (binding protein)
   reaction: binding of cystine and cysteinopantetheine (for uptake) [PMID 39194188]
   localization: attached to the membrane via tcyL-tcyM [PMID 10092453]
- tcyL (BSU_29360): cystine and cysteinopantetheine uptake
   product: cystine and cysteinopantetheine ABC transporter (permease)
   reaction: uptake of cystine and cysteinopantetheine [PMID 39194188]
   localization: cell membrane [PMID 10092453]
- tcyM (BSU_29350): cystine and cysteinopantetheine uptake
   product: cystine and cysteinopantetheine ABC transporter (permease)
   reaction: uptake of cystine and cysteinopantetheine [PMID 39194188]
   localization: cell membrane [PMID 10092453]
- tcyN (BSU_29340): cystine and cysteinopantetheine uptake
   product: cystine and cysteinopantetheine ABC transporter (ATP-binding protein)
   reaction: hydrolysis of ATP for the uptake of cystine and cysteinopantetheine [PMID 39194188]
   localization: attached to the membrane via tcyL-tcyM [PMID 10092453]
- yxeM (BSU_39500): uptake and utilization of S-(2-succino)cysteine
   product: putative S-(2-succino)cysteine ABC transporter (binding protein)
   localization: associated to the membrane (via yxeN) [PMID 10092453]
- yxeN (BSU_39490): uptake and utilization of S-(2-succino)cysteine
   product: putative S-(2-succino)cysteine ABC transporter (permease)
   localization: cell membrane (according to UniProt)
- yxeO (BSU_39480): uptake and utilization of S-(2-succino)cysteine
   product: putative S-(2-succino)cysteine ABC transporter (ATP-binding protein)
   localization: cell membrane (according to UniProt)
- appA/1 (BSU_11381): unknown
   product: oligopeptide ABC transporter
   localization: attached to the cell membrane (via appB-appC) [PMID 10092453]
- appA/2 (BSU_11382): unknown
   product: oligopeptide ABC transporter
- appB (BSU_11390): uptake of oligopeptides
   product: oligopeptide ABC transporter (permease)
   localization: cell membrane [PMID 10092453]
- appC (BSU_11400): uptake of oligopeptides
   product: oligopeptide ABC transporter (permease)
   localization: cell membrane [PMID 10092453, 18763711]
- appD (BSU_11360): uptake of oligopeptides
   product: oligopeptide ABC transporter (ATP-binding protein))
   localization: attached to the cell membrane (via appB-appC) [PMID 10092453]
- appF (BSU_11370): uptake of oligopeptides
   product: oligopeptide ABC transporter (ATP-binding protein)
   localization: attached to the cell membrane (via appB-appC) [PMID 10092453]
- dppB (BSU_12930): uptake of dipeptides
   product: dipeptide ABC transporter (permease)
   localization: cell membrane [PMID 10092453]
- dppC (BSU_12940): uptake of dipeptides
   product: dipeptide ABC transporter (permease)
   localization: cell membrane [PMID 10092453]
- dppD (BSU_12950): uptake of dipeptides
   product: dipeptide ABC transporter (ATP-binding protein)
   localization: attached to the cell membrane (via dppB-dppC) [PMID 10092453]
- dppE (BSU_12960): uptake of dipeptides
   product: dipeptide ABC transporter (dipeptide-binding protein)
   localization: attached to the cell membrane (via dppB-dppC) [PMID 10092453, 18763711]
- oppA (BSU_11430): initiation of sporulation, competence development
   product: oligopeptide ABC transporter (binding protein)
   reaction: required for the uptake of quorum sensing peptides such as phrH [PMID 21908671]
   modification: phosphorylation on (Tyr-301 OR Tyr-303) AND Thr-470 [PMID 17218307]
   localization: attached to the cell membrane (via oppB-oppC) [PMID 10092453]; at the outer side of the cell: extracellular (signal peptide) [PMID 18957862],  lipid modification as retention signal [PMID 18763711]
- oppB (BSU_11440): initiation of sporulation, competence development
   product: oligopeptide ABC transporter (permease)
   reaction: required for the uptake of quorum sensing peptides such as phrH [PMID 21908671]
   localization: cell membrane [PMID 10092453, 18763711]
- oppC (BSU_11450): initiation of sporulation, competence development
   product: oligopeptide ABC transporter (permease)
   reaction: required for the uptake of quorum sensing peptides such as phrH [PMID 21908671]
   localization: cell membrane [PMID 10092453]
- oppD (BSU_11460): initiation of sporulation, competence development
   product: oligopeptide ABC transporter (ATP-binding protein)
   reaction: required for the uptake of quorum sensing peptides such as phrH [PMID 21908671]
   localization: attached to the cell membrane (via oppB-oppC) [PMID 10092453]
- oppF (BSU_11470): initiation of sporulation, competence development
   product: oligopeptide ABC transporter (ATP-binding protein)
   reaction: required for the uptake of quorum sensing peptides such as phrH [PMID 21908671]
   localization: attached to the cell membrane (via oppB-oppC) [PMID 10092453]
- ykfD (BSU_13000): uptake of dipeptides
   product: dipeptide ABC transporter (permease)
   localization: attached to the cell membrane (via dppB-dppC) [PMID 10092453]
- opuAA (BSU_02980): compatible solute transport
   product: glycine betaine and arsenobetaine ABC transporter (ATP-binding protein)
   EC: 3.6.3.32
   reaction: uptake of glycine betaine and arsenobetaine [PMID 29159878]; uptake of dimethylglycine [PMID 24561588]; ATP + H2O + quaternary ammonium => ADP + H+ + phosphate + quaternary ammonium (according to UniProt)
   localization: associated to the membrane (via opuAB) [PMID 10092453]
- opuAB (BSU_02990): compatible solute transport
   product: glycine betaine and arsenobetaine ABC transporter (permease)
   reaction: uptake of glycine betaine and arsenobetaine [PMID 29159878]; uptake of dimethylglycine [PMID 24561588]
   localization: cell membrane [PMID 10092453, 18763711]
- opuAC (BSU_03000): compatible solute transport
   product: glycine betaine and arsenobetaine ABC transporter (binding protein)
   reaction: binding for subsequent uptake of glycine betaine and arsenobetaine [PMID 29159878, 24561588]; binding for subsequent uptake of dimethylglycine [PMID 24561588]
   localization: associated to the membrane (via opuAB) [PMID 10092453]
- opuBA (BSU_33730): compatible solute transport
   product: choline and arsenocholine ABC transporter (ATP-binding protein)
   reaction: uptake of choline and arsenocholine [PMID 29159878]
   localization: associated to the membrane (via opuBB-opuBD) [PMID 10092453]
- opuBB (BSU_33720): compatible solute transport
   product: choline and arsenocholine ABC transporter (membrane protein)
   reaction: uptake of choline and arsenocholine [PMID 29159878]
   localization: cell membrane [PMID 10092453]
- opuBC (BSU_33710): compatible solute transport
   product: choline and arsenocholine ABC transporter (binding protein)
   reaction: uptake of choline and arsenocholine [PMID 29159878]
   localization: associated to the membrane (via opuBB-opuBD) [PMID 10092453]; lipoprotein [PMID 10216873]
- opuCA (BSU_33830): compatible solute transport
   product: glycine betaine/carnitine/choline/arsenobetaine/arsenocholine ABC transporter (ATP-binding protein)
   reaction: uptake of glycine betaine, arsenocholine and arsenobetaine [PMID 29159878]
   effectors: binds c-di-AMP, which likely inhibits uptake activity [PMID 31061098]
   localization: associated to the membrane (via opuCB-opuCD) [PMID 10092453, 18763711]
- opuCB (BSU_33820): compatible solute transport
   product: glycine betaine/carnitine/choline/arsenobetaine/arsenocholine ABC transporter
   reaction: uptake of glycine betaine, arsenocholine and arsenobetaine [PMID 29159878]
   localization: cell membrane [PMID 10092453]
- opuCC (BSU_33810): compatible solute transport
   product: glycine betaine/carnitine/choline/arsenobetaine/arsenocholine ABC transporter (binding protein)
   reaction: uptake of glycine betaine, arsenocholine and arsenobetaine [PMID 29159878]
   localization: associated to the membrane (via opuCB-opuCD) [PMID 10092453]; lipoprotein [PMID 10216873]
- opuCD (BSU_33800): compatible solute transport
   product: glycine betaine/carnitine/choline/arsenobetaine/arsenocholine ABC transporter
   reaction: uptake of glycine betaine, arsenocholine and arsenobetaine [PMID 29159878]
   localization: cell membrane [PMID 10092453]
- fecC (BSU_07520): iron uptake
   product: iron/ citrate ABC transporter (binding protein)
   localization: associated to the membrane (via fecD-fecE) [PMID 10092453, 18763711]; extracellular (signal peptide) [PMID 18957862], lipid modification as retention signal
- fecD (BSU_07510): acquisition of iron
   product: iron/citrate ABC transporter (permease)
   localization: cell membrane [PMID 10092453]
- fecE (BSU_07500): iron uptake
   product: iron/citrate ABC transporter (permease)
   localization: cell membrane [PMID 10092453]
- fecF (BSU_07490): iron uptake
   product: iron/citrate ABC transporter (ATP-binding protein)
   EC: 3.6.3.-
   localization: associated to the membrane (via fecD-fecE) [PMID 10092453]
- feuA (BSU_01630): acquisition of iron
   product: ABC transporter for the siderophores Fe-enterobactin and Fe-bacillibactin (binding protein) [PMID 28283524]
   modification: FeuA is a lipoprotein with a N-acetyl-S-diacyl-glyceryl-cysteine structure  [PMID 22303020]
   localization: associated to the membrane (lipoprotein) [PMID 22303020]; extracellular (signal peptide) [PMID 18957862]
- feuB (BSU_01620): acquisition of iron
   product: ABC transporter for the siderophores Fe-enterobactin and Fe-bacillibactin (integral membrane protein)
   localization: cell membrane [PMID 10092453]
- feuC (BSU_01610): acquisition of iron
   product: ABC transporter for the siderophores Fe-enterobactin and Fe-bacillibactin (integral membrane protein)
   localization: cell membrane [PMID 10092453]
- fhuB (BSU_33310): siderophore uptake
   product: hydroxamate siderophore ABC transporter  (ferrichrome und ferrioxamine) (permease)
   localization: cell membrane (according to UniProt)
- fhuC (BSU_33290): siderophore uptake
   product: hydroxamate siderophore ABC transporter (ATP-binding protein) (ferrichrome und ferrioxamine)
   EC: 3.6.3.34
   reaction: ATP + H2O + Fe3+-hydroxamate complex-[hydroxamate-binding protein](Side 1) => ADP + phosphate + Fe3+-hydroxamate complex(Side 2) + [hydroxamate-binding protein] (according to UniProt)
   localization: cell membrane (according to UniProt)

Parent categories: Cellular processes > Transporters

Sub-categories: Exporters; Unknown ABC transporters; Importers; Regulatory ABC transporters
